Caption: Glycolysis converts glucose into pyruvate, which can then either be converted into lactate, and secreted, or can enter the tricarboxylic acid (TCA) cycle in which it will generate NADH and FADH2 for the electron transport chain, leading to ATP production. Glycolysis also feeds the pentose phosphate pathway (PPP), which generates ribose for nucleotides, amino acids and NADPH. NADPH is used for fatty acid synthesis, which uses citrate withdrawn from the TCA cycle. Fatty acids can also be oxidized, generating NADH and FADH2, which again drive ATP production from the electron transport chain. Finally amino acid metabolism can feed the TCA cycle and is also important for cell growth and protein biosynthesis. In this figure, the pathways that require oxygen are indicated in green boxes, and pathways that are not oxygen dependent are indicated in blue boxes. In addition, inhibitors of metabolic pathways are indicated in grey boxes. BPTES, bis-2-(5-phenylacetamido-1,3,4-thiadiazol-2-yl)ethyl sulphide.
Paper: A guide to immunometabolism for immunologists. Luke A. J. O’Neill, et al. Nat Rev Immunol. ;16(9):553-565. PMC5001910, F2
Pathway figure: A guide to immunometabolism for immunologists
